tRNA(Trp)
Type: small molecule
Organism: Homo sapiens
Identifier: CHEBI:29181

Targets:
1. tRNA(Trp) (small molecule) up-regulates the quantity of Trp-tRNA(Trp) (small molecule) as its precursor. PMID 14660560